Category: Idiopathic central precocious puberty
Organism: Homo sapiens
Source: DisGeNet, disease

Members (3):
DLK1, KISS1R, MKRN3